A KEGG ortholog group

Functional classification:
- KEGG Orthology (KO) > Not Included in Pathway or Brite > Unclassified: metabolism > Glycan metabolism

This ortholog is glycosyltransferase 2 family protein.
KEGG ortholog K07027

Genes in model organisms:
- Escherichia coli K-12 MG1655: ybhN
- Mycobacterium tuberculosis H37Rv: Rv0585c
- Pseudomonas aeruginosa PAO1: PA2154, PA4313
- Synechocystis sp. PCC 6803: slr0712

Cross-references:
- COG: COG0392
- TC: 4.D.2.4
- CAZy: GT2
